simple coumarins biosynthesis

Organism: Arabidopsis thaliana
Source: AraCyc 15.0

Steps:
1. 4-coumarate + coenzyme A + ATP => 4-coumaroyl-CoA + AMP + diphosphate (EC 6.2.1.12; 4-COUMARATE--COA-LIGASE-RXN)
   enzyme: 4-coumarate-CoA ligase, encoded by AT1G21530.2, AT1G75960.1, AT1G76290.1, AT1G77240.1, AT2G17650.1, AT5G16340.1, AT5G16370.1, AT1G21540.1; evidence: computational
   enzyme: 4-coumarate-CoA ligase, encoded by 4CL2 (AT3G21240.1); evidence: experimental, PMID 23644174, 10417722
   enzyme: 4-coumarate-CoA ligase, encoded by 4CL3 (AT1G65060.1); evidence: experimental, PMID 10417722
   enzyme: 4-coumarate-CoA ligase, encoded by 4CL1 (AT1G51680.1); evidence: experimental, PMID 10417722. Note: 4-coumarate coenzyme A ligase is encoded by a gene family of three members, 4cl1, 4cl2 and 4cl3. The 4CL1, 4CL2 and 4CL3 proteins have different substrate specificities. 4CL1 has higher substrate specificity for 4-coumarate and caffeate than ferulate. 4CL2 has higher specificity for caffeate than coumarate, and ferulate is not a substrate of 4CL2. 4CL3 has higher specificity for 4-coumarate than caffeate and ferulate.
   enzyme: 4-coumarate coenzyme A ligase, encoded by 4CL1 (AT1G51680.1); Km 4-coumarate 28.7 µM; evidence: experimental, PMID 10417722, 23644174
   enzyme: 4-coumarate coenzyme A ligase, encoded by 4CL5 (AT3G21230.1); Km 4-coumarate 432 µM; evidence: experimental, PMID 14769935, 11856365, 14729911, 16099486. Note: A fourth member of the small gene family encoding the 4-coumarate: CoA ligase (AtCL5) in Arabaidopsis thaliana has been identified and characterized. The enzyme was recombinant expressed in E. coli and its molecular function, the activation of hydroxycinnamic acids to form the corresponding CoA esters verified. In sharp contrast to the three other isozymes encoding for 4CL this enzyme expressed its highest affinity towards sinapate [PMID 14769935], a property which is only shared with one other 4CL isolated from Glycine max [PMID 11856365]. The substrate specificity of the enzyme has been discussed with regard to processes of sinapate activation outside lignin biosynthesis since it has been shown that the formation of the monolignol sinapyl alcohol occurs via a different biosynthetic route [PMID 14729911]. Six other members of this family (At4CL4, At4CL6-10) were unable to convert any of the substrates into the corresponding CoA ester [PMID 16099486].
2. shikimate + 4-coumaroyl-CoA => 4-coumaroylshikimate + coenzyme A (EC 2.3.1.133; 2.3.1.133-RXN)
   enzyme: shikimate O-hydroxycinnamoyltransferase, encoded by AT5G42830.1, AT3G50270.1, AT5G67150.1, AT3G23840.1, AT5G07870.1, AT5G01210.1, AT3G50300.1, AT2G39980.1, AT5G57840.1, AT5G07850.1, AT5G23940.1, AT5G67160.1; evidence: computational
   enzyme: hydroxycinnamoyl-CoA: shikimate/quinate hydroxycinnamoyltransferase, encoded by AT5G48930.1; evidence: experimental, PMID 12381722, 15161961. Note: The gene of Arabidopsis (At5g48930) has been shown to encode the hydroxycinnamoyl-Coenzyme A shikimate/quinate hydroxycinnamoyltransferase (HCT) both synthesizing and catabolizing the hydroxycinnamoylesters (coumaroyl/caffeoyl shikimate and quinate) involved in the phenylpropanoid pathway [PMID 12381722]. The function of the Arabidopsis gene was characterized by the observed effects of HCT gene repression by RNA silencing. The resulting plants show a dwarf phenotype and sterility. The silencing of HCT leads to altered soluble phenylpropanoid production, lignin content and composition (increased H units versus S units) with a favored production of guaiacyl lignin. That could be demonstrated in silencing the corresponding gene in Nicotiana benthamiana since the dwarf phenotype and sterility of Arabidopsis did not allow to gather enough tissue for in-depth investigation of the lignin polymer [PMID 15161961].
3. 4-coumaroylshikimate + NADPH + oxygen + H+ => 5-O-caffeoylshikimate + NADP+ + H2O (EC 1.14.13.36; RXN-2581)
   enzyme: p-coumaroyl shikimate/quinate 3'-hydroxylase, encoded by REF8 (AT2G40890.1); Km 4-coumaroylshikimate 7 µM; located in endoplasmic reticulum; evidence: experimental, PMID 11429408
   enzyme: 5-O-(4-coumaroyl)-D-quinate 3'-monooxygenase, encoded by AT5G09970.1; evidence: computational
4. 5-O-caffeoylshikimate => caffeate (RXN-9266)
   no enzyme is linked to this step in the database
5. caffeate => a demethylated methyl donor + 2-hydroxycaffeate (RXN-9267)
   no enzyme is linked to this step in the database
6. 2-hydroxycaffeate => esculetin (RXN-9268)
   no enzyme is linked to this step in the database
7. 4-coumarate => 2,4-dihydroxycinnamate (RXN-9260)
   no enzyme is linked to this step in the database
8. 2,4-dihydroxycinnamate => umbelliferone (RXN-9261)
   no enzyme is linked to this step in the database
9. umbelliferone => esculetin (RXN-9262)
   no enzyme is linked to this step in the database
10. S-adenosyl-L-methionine + esculetin => a demethylated methyl donor + scopoletin + S-adenosyl-L-homocysteine (RXN-9263)
   no enzyme is linked to this step in the database
   follows step 6
11. scopoletin => a demethylated methyl donor + scoparone (RXN-9272)
   no enzyme is linked to this step in the database
12. S-adenosyl-L-methionine + trans-caffeate => H+ + ferulate + S-adenosyl-L-homocysteine (EC 2.1.1.68; RXN-1104)
   enzyme: trans-caffeate O-methyltransferase, encoded by AT4G26220.1; evidence: experimental, PMID 23416302
   enzyme: caffeate O-methyltransferase, encoded by OMT1 (AT5G54160.1); evidence: experimental, PMID 12777055
   enzyme: AT4G26220.1, encoded by AT4G26220.1; evidence: computational
   enzyme: caffeate O-methyltransferase, encoded by AT1G33030.1, AT1G51990.1; evidence: computational
   enzyme: AT5G54160.1, encoded by OMT1 (AT5G54160.1); evidence: computational
   enzyme: caffeate o-methyltransferase, encoded by OMT1 (AT5G54160.1); evidence: experimental, PMID 9349713, 10468559
   follows step 4
13. ferulate => 2-hydroxyferulate (RXN-9269)
   no enzyme is linked to this step in the database
14. 2-hydroxyferulate => scopoletin (RXN-9270)
   no enzyme is linked to this step in the database
15. scopoletin => ayapin (RXN-9273)
   no enzyme is linked to this step in the database
   follows step 10
16. esculetin => a demethylated methyl donor + isoscopoletin (RXN-9289)
   no enzyme is linked to this step in the database
   follows step 6
17. umbelliferone => a demethylated methyl donor + herniarin (RXN-9264)
   no enzyme is linked to this step in the database
   follows step 8
18. herniarin => isoscopoletin (RXN-9265)
   no enzyme is linked to this step in the database
19. isoscopoletin => ayapin (RXN-9274)
   no enzyme is linked to this step in the database
   follows step 16
20. isoscopoletin => a demethylated methyl donor + scoparone (RXN-9271)
   no enzyme is linked to this step in the database
   follows step 18

Genes (31): AT1G21530, 4CL2, AT1G75960, AT1G76290, AAE2, 4CL3, AT2G17650, AT5G16340, 4CL1, AAE5, 4CL5, AT1G21540, AT5G42830, AT3G50270, AT5G67150, AT3G23840, AT5G07870, AT5G01210, AT3G50300, AT2G39980, AT5G57840, AT5G07850, PEL3, EPS1, HCT, CYP98A3, CYP78A7, AT4G26220, OMT1, AT1G33030, AT1G51990

Identifier: PWY-5868
Synonyms: coumarin biosynthesis
Pathway class: Coumarin Biosynthesis
Evidence: experimental

Summary:
Coumarins (1,2-benzopyrones) are a large group of naturally occurring secondary metabolites ubiquitously present in higher plants. Over 1000 such compounds have already been described. Coumarins are endowed with diverse biological activities and used in various therapeutic fields such as treatment of multiple sclerosis [PMID 9804693], T cell lymphoma [PMID 14609767], multi drug resistant tumor [PMID 15999537], organ transplant [PMID 15471907] and in the treatment of nicotine addiction [PMID 15735609]. 

Coumarins are further sub classified in to four major groups namely 

1. Simple Coumarins 2. Furano Coumarins 3. Pyranocoumarins 4. Phenyl Coumarins

Simple Coumarins

These are compounds wide spread in plants. Some of the common example of this category of Coumarins includes coumarin, umbelliferone, herniarin, scopoletin and esculetin.
